Hydroxymethylphosphonate
KEGG compound C06455
Also called: P-(Hydroxymethyl)-phosphonic acid

[Properties]
- Formula: CH5O4P
- Exact mass: 111.9925
- Mol weight: 112.02

[Reactions]
- 2-Hydroxyethylphosphonate + Oxygen <=> Hydroxymethylphosphonate + Formate (R08864, EC 1.13.11.72)
- Hydroxymethylphosphonate <=> Formylphosphonate (R08865)
- Hydroxymethylphosphonate + Oxygen <=> Formate + Orthophosphate (R12451, EC 1.13.11.89)
- Methylphosphonate + 2-Oxoglutarate + Oxygen <=> Hydroxymethylphosphonate + Succinate + CO2 (R12452, EC 1.14.11.71)

[Pathways]
- Phosphonate and phosphinate metabolism (map00440)
- Biosynthesis of secondary metabolites (map01110)

[Cross-references]
- CAS: 2617-47-2
- PubChem: 8688
- ChEBI: 5810
- KNApSAcK: C00000791
- J-GLOBAL: J21.059E
